MNXR154720: Transport of ArgCysSer, Extracellular

Reaction: PMF [side 1] + Arginyl-Cystinyl-Serine [side 1] = PMF [side 2] + Arginyl-Cystinyl-Serine [side 2]
Mass and charge balanced. Transport between compartments.
Compounds:
- PMF (MNXM01; mnx:PMF), H, charge 1, SMILES [H+]
- Arginyl-Cystinyl-Serine (MNXM744624; biggM:argcysser), C12H25N6O5S, charge 1, SMILES NC(=[NH2+])NCCC[C@@H](N)C(=O)N[C@@H](CS)C(=O)N[C@H](CO)C(=O)O

The same reaction in each source database:
- BiGG ARGCYSSERt (Transport of ArgCysSer, Extracellular): H+ [cytosol] + Arginyl-Cystinyl-Serine [cytosol] = H+ [extracellular] + Arginyl-Cystinyl-Serine [extracellular]
- VMH ARGCYSSERt: h [extracellular] + Arginyl-Cystinyl-Serine [extracellular] => h [cytosol] + Arginyl-Cystinyl-Serine [cytosol]
